Possible Homo sapiens genes, matched automatically to the figure's text: TP53, ATR, ATM, COP1

Caption: Appropriate activation and feedback control of TP53 activity is critical to effective tumor suppression. (A) In the absence of a TP53-activating signal, TP53 protein levels are maintained at low levels in most cell types by the E3 ubiquitin ligase, MDM2 (HDM2), which ubiquitinates (Ub) TP53 and targets it for degradation by the proteosome. (B) The TP53 protein may also control gene expression in the absence of an activating stimulus, for example, by transcriptional repression. The extent to which basal TP53 activities contribute to the tumor-suppressor function is not known. (C) Stress stimuli, such as oncogene expression, DNA damage, and metabolic dysfunction, rapidly lead to TP53 protein accumulation and activation; this is in part owing to inhibition of MDM2 (HDM2), thus preventing TP53 ubiquitination and proteosomal degradation. Following activation, the TP53 protein acts as a sequence-specific transcription factor directing the expression of a large number of target genes, which are considered the primary determinants of the tumor-suppressor response. The specific mode of the TP53 response is influenced by extensive posttranslational modification, including acetylation (Ac) and phosphorylation (P).
Paper: Tumor-Suppressor Functions of the TP53 Pathway. Brandon J. Aubrey, et al. Cold Spring Harb Perspect Med. 2016 May;6(5):a026062. PMC4852799, Figure 1
Pathway figure: Appropriate activation and feedback control of TP53 activity is critical to effective tumor suppression
